Reaction: H(+) [side 1] + ADP [side 1] + Co(2+) [side 1] + phosphate [side 1] = ATP [side 1] + Co(2+) [side 2] + H2O [side 1]
Mass and charge balanced. Transport between compartments.
Compounds:
- H(+) (MNXM1; mnx:PROTON), H, charge 1, SMILES [H+]
- ADP (MNXM40333; chebi:456216), C10H12N5O10P2, charge -3, SMILES NC1=NC=NC2=C1N=CN2[C@@H]1O[C@H](COP(=O)([O-])OP(=O)([O-])[O-])[C@@H](O)[C@H]1O
- Co(2+) (MNXM90960; chebi:48828), Co, charge 2, SMILES [Co+2]
- phosphate (MNXM9; chebi:43474), HO4P, charge -2, SMILES [H]OP(=O)([O-])[O-]
- ATP (MNXM3; chebi:30616), C10H12N5O13P3, charge -4, SMILES NC1=NC=NC2=C1N=CN2[C@@H]1O[C@H](COP(=O)([O-])OP(=O)([O-])OP(=O)([O-])[O-])[C@@H](O)[C@H]1O
- H2O (WATER; mnx:WATER), H2O, charge 0, SMILES [H]O[H]

The same reaction in each source database:
- BiGG: ADP C10H12N5O10P2 [cytosol] + Co2+ [cytosol] + H+ [cytosol] + Phosphate [cytosol] = ATP C10H12N5O13P3 [cytosol] + H2O H2O [cytosol] + Co2+ [extracellular]
- BiGG: ADP C10H12N5O10P2 [cytosol] + Co2+ [cytosol] + H+ [cytosol] + Phosphate [cytosol] = ATP C10H12N5O13P3 [cytosol] + H2O H2O [cytosol] + Co2+ [periplasm]
- ModelSEED: H2O [inside] + ATP [inside] + Co2+ [outside] = ADP [inside] + Phosphate [inside] + H+ [inside] + Co2+ [inside]
- VMH: Water [cytosol] + ATP [cytosol] + Co2+ [extracellular] => h [cytosol] + ADP [cytosol] + hydrogenphosphate [cytosol] + Co2+ [cytosol]
- VMH: Water [cytosol] + ATP [cytosol] + Co2+ [periplasm] => h [cytosol] + ADP [cytosol] + hydrogenphosphate [cytosol] + Co2+ [cytosol]

Names: Cobalt transport via ABC system; Cobalt II transport via ABC system periplasm I; RXNBWI-115367.ce; Cobalt-ABC transport

Source identifiers: BiGG COabc, BiGG Cobalt2abcppI, ModelSEED rxn05166, VMH Coabc, VMH Coabcpp
MetaNetX MNXR96862
